RHEA:70955: L-glutamate(in) + H(+)(in) = L-glutamate(out) + H(+)(out)

Left side:
- L-glutamate [L-glutamate(1−)] (inside): CHEBI:29985; formula C5H8NO4, charge -1; SMILES [NH3+][C@@H](CCC(=O)[O-])C(=O)[O-]
- H(+) [hydron] (inside): CHEBI:15378; formula H, charge 1; SMILES [H+]
Right side:
- L-glutamate [L-glutamate(1−)] (outside): CHEBI:29985; formula C5H8NO4, charge -1; SMILES [NH3+][C@@H](CCC(=O)[O-])C(=O)[O-]
- H(+) [hydron] (outside): CHEBI:15378; formula H, charge 1; SMILES [H+]
Reaction SMILES (left to right): [NH3+][C@@H](CCC(=O)[O-])C(=O)[O-].[H+]>>[NH3+][C@@H](CCC(=O)[O-])C(=O)[O-].[H+]
Status: approved, transport across a membrane, chemically balanced.
Cross-references: Reactome R-HSA-428052.2; Reactome R-HSA-8875623.3; MetaCyc RXN-14654

Enzymes curated in Swiss-Prot (15 proteins, 6 organisms):
- Arabidopsis thaliana (Mouse-ear cress): AAP2, Amino acid permease 2 (Q38967; physiological direction right-to-left; experimental; PMID:7608199, PMID:8281191); AAP3, Amino acid permease 3 (Q39134; physiological direction right-to-left; experimental; PMID:7608199); AAP1, Amino acid permease 1 (Q42400; physiological direction right-to-left; experimental; PMID:7608199, PMID:8281191); AAP5, Amino acid permease 5 (Q8GUM3; physiological direction right-to-left; experimental; PMID:7608199, PMID:9148914); LHT1, Lysine histidine transporter 1 (Q9FKS8; physiological direction right-to-left; experimental; PMID:16816136); AAP4, Amino acid permease 4 (Q9FN04; physiological direction right-to-left; experimental; PMID:7608199); CAT6, Cationic amino acid transporter 6 (Q9LZ20; physiological direction right-to-left; curator inference; PMID:17052324)
- Homo sapiens (Human): SLC25A18, Mitochondrial glutamate carrier 2 (Q9H1K4; experimental; PMID:11897791); SLC25A22, Mitochondrial glutamate carrier 1 (Q9H936; experimental; PMID:11897791)
- Bos taurus (Bovine): SLC25A22, Mitochondrial glutamate carrier 1 (Q08DK4; by similarity)
- Mus musculus (Mouse): Slc25a22, Mitochondrial glutamate carrier 1 (Q9D6M3; by similarity); Slc25a18, Mitochondrial glutamate carrier 2 (Q9DB41; by similarity)
- Pongo abelii (Sumatran orangutan) (Pongo pygmaeus abelii): SLC25A22, Mitochondrial glutamate carrier 1 (Q5RD81; by similarity)
- Rattus norvegicus (Rat): Slc25a22, Mitochondrial glutamate carrier 1 (A0A0G2K5L2; curator inference; PMID:19584051); Slc25a18, Mitochondrial glutamate carrier 2 (Q505J6; by similarity)

Literature: PMID:6129254, PMID:11897791
